UMP biosynthesis via salvage pathway in Alkaliphilus metalliredigens (strain QYMF)

Class: Pyrimidine metabolism

Sub-pathway: UMP from uracil
Step 1 of 1: Uracil phosphoribosyltransferase, gene upp (Amet_0339), UniProt A6TK51, EC 2.4.2.9
  UMP + diphosphate = 5-phospho-alpha-D-ribose 1-diphosphate + uracil [RHEA:13017]
  Cofactors: Mg(2+)
  Regulation: Allosterically activated by GTP.
  Evidence for the pathway: by sequence model

Sub-pathway: UMP from uridine
Step 1 of 1: Uridine kinase, gene udk (Amet_2472), UniProt A6TR08, EC 2.7.1.48
  uridine + ATP = UMP + ADP + H(+) [RHEA:16825]
  cytidine + ATP = CMP + ADP + H(+) [RHEA:24674]
  Location: Cytoplasm
  Evidence for the pathway: by sequence model
